RHEA:23476: indole-3-glycerol-phosphate synthase (part 1 of 2)

Enzyme classification: EC 4.1.1.48, indole-3-glycerol-phosphate synthase
Equation: 1-(2-carboxyphenylamino)-1-deoxy-D-ribulose 5-phosphate + H(+) = (1S,2R)-1-C-(indol-3-yl)glycerol 3-phosphate + CO2 + H2O
Left side:
- 1-(2-carboxyphenylamino)-1-deoxy-D-ribulose 5-phosphate [1-(2-carboxylatophenylamino)-1-deoxy-D-ribulose 5-phosphate(3−)]: CHEBI:58613; formula C12H13NO9P, charge -3; SMILES O=C([O-])c1ccccc1NCC(=O)[C@H](O)[C@H](O)COP(=O)([O-])[O-]
- H(+) [hydron]: CHEBI:15378; formula H, charge 1; SMILES [H+]
Right side:
- (1S,2R)-1-C-(indol-3-yl)glycerol 3-phosphate [(1S,2R)-1-C-(indol-3-yl)glycerol 3-phosphate(2−)]: CHEBI:58866; formula C11H12NO6P, charge -2; SMILES O=P([O-])([O-])OC[C@@H](O)[C@@H](O)c1c[nH]c2ccccc12
- CO2 [carbon dioxide]: CHEBI:16526; formula CO2, charge 0; SMILES O=C=O
- H2O [water]: CHEBI:15377; formula H2O, charge 0; SMILES O
Reaction SMILES (left to right): O=C([O-])C1=CC=CC=C1NCC(=O)[C@H](O)[C@H](O)COP(=O)([O-])[O-].[H+]>>O=P([O-])([O-])OC[C@@H](O)[C@@H](O)C1=CNC2=C1C=CC=C2.O=C=O.[H]O[H]
Status: approved, chemically balanced.
Gene Ontology function: GO:0004425 indole-3-glycerol-phosphate synthase activity
Cross-references: EcoCyc IGPSYN-RXN; MetaCyc IGPSYN-RXN; KEGG R03508

Enzymes curated in Swiss-Prot (407 proteins, 405 organisms):
- Arabidopsis thaliana (Mouse-ear cress): IGPS, Indole-3-glycerol phosphate synthase, chloroplastic (P49572; experimental; PMID:7610197)
- Acaryochloris marina (strain MBIC 11017): trpC, Indole-3-glycerol phosphate synthase (B0CEU2; by sequence model)
- Acetivibrio thermocellus (strain ATCC 27405 / DSM 1237 / JCM 9322 / NBRC 103400 / NCIMB 10682 / NRRL B-4536 / VPI 7372) (Clostridium thermocellum): trpC, Indole-3-glycerol phosphate synthase (A3DDS7; by sequence model)
- Acidithiobacillus ferrooxidans (strain ATCC 23270 / DSM 14882 / CIP 104768 / NCIMB 8455) (Ferrobacillus ferrooxidans (strain ATCC 23270)): trpC, Indole-3-glycerol phosphate synthase (B7JBC0; by sequence model)
- Acidithiobacillus ferrooxidans (strain ATCC 53993 / BNL-5-31) (Leptospirillum ferrooxidans (ATCC 53993)): trpC, Indole-3-glycerol phosphate synthase (B5ERI2; by sequence model)
- Acidovorax ebreus (strain TPSY) (Diaphorobacter sp. (strain TPSY)): trpC, Indole-3-glycerol phosphate synthase (B9MBS5; by sequence model)
- Acidovorax sp. (strain JS42): trpC, Indole-3-glycerol phosphate synthase (A1W2Z8; by sequence model)
- Acinetobacter baumannii (strain AB0057): trpC, Indole-3-glycerol phosphate synthase (B7I441; by sequence model)
- Acinetobacter baumannii (strain ACICU): trpC, Indole-3-glycerol phosphate synthase (B2HVE7; by sequence model)
- Acinetobacter baumannii (strain ATCC 17978 / DSM 105126 / CIP 53.77 / LMG 1025 / NCDC KC755 / 5377): trpC, Indole-3-glycerol phosphate synthase (A3M785; by sequence model)
- Acinetobacter baumannii (strain AYE): trpC, Indole-3-glycerol phosphate synthase (B0VBS1; by sequence model)
- Acinetobacter baumannii (strain SDF): trpC, Indole-3-glycerol phosphate synthase (B0VUS0; by sequence model)
- Acinetobacter baylyi (strain ATCC 33305 / BD413 / ADP1): trpC, Indole-3-glycerol phosphate synthase (P00911)
- Aeropyrum pernix (strain ATCC 700893 / DSM 11879 / JCM 9820 / NBRC 100138 / K1): trpC, Indole-3-glycerol phosphate synthase (Q9Y8T7)
- Afipia carboxidovorans (strain ATCC 49405 / DSM 1227 / KCTC 32145 / OM5) (Oligotropha carboxidovorans): trpC, Indole-3-glycerol phosphate synthase (B6JG29; by sequence model)
- Agrobacterium fabrum (strain C58 / ATCC 33970) (Agrobacterium tumefaciens (strain C58)): trpC, Indole-3-glycerol phosphate synthase (Q7CYR2; by sequence model)
- Albidiferax ferrireducens (strain ATCC BAA-621 / DSM 15236 / T118) (Rhodoferax ferrireducens): trpC, Indole-3-glycerol phosphate synthase (Q21SE8; by sequence model)
- Aliarcobacter butzleri (strain RM4018) (Arcobacter butzleri): trpC, Indole-3-glycerol phosphate synthase (A8ET36; by sequence model)
- Alkaliphilus metalliredigens (strain QYMF): trpC, Indole-3-glycerol phosphate synthase (A6TM74; by sequence model)
- Aquifex aeolicus (strain VF5): trpC, Indole-3-glycerol phosphate synthase (O67657)
- Archaeoglobus fulgidus (strain ATCC 49558 / DSM 4304 / JCM 9628 / NBRC 100126 / VC-16): trpCD, Tryptophan biosynthesis protein TrpCD (O28668)
- Aromatoleum aromaticum (strain DSM 19018 / LMG 30748 / EbN1) (Azoarcus sp. (strain EbN1)): trpC, Indole-3-glycerol phosphate synthase (Q5P2G1; by sequence model)
- Arthrobacter sp. (strain FB24): trpC, Indole-3-glycerol phosphate synthase (A0JVL1; by sequence model)
- Aspergillus awamori (Black koji mold): trpC, Multifunctional tryptophan biosynthesis protein (P18483)
- Aspergillus nidulans (strain FGSC A4 / ATCC 38163 / CBS 112.46 / NRRL 194 / M139) (Emericella nidulans): trpC, Multifunctional tryptophan biosynthesis protein (P06531)
- Aspergillus niger: trpC, Multifunctional tryptophan biosynthesis protein (P05328)
- Azoarcus olearius: trpC, Indole-3-glycerol phosphate synthase (A1KAT2; by sequence model)
- Azorhizobium caulinodans (strain ATCC 43989 / DSM 5975 / JCM 20966 / LMG 6465 / NBRC 14845 / NCIMB 13405 / ORS 571): trpC, Indole-3-glycerol phosphate synthase (A8I836; by sequence model)
- Azospirillum brasilense: trpC, Indole-3-glycerol phosphate synthase (P26938)
- Azotobacter vinelandii (strain DJ / ATCC BAA-1303): trpC, Indole-3-glycerol phosphate synthase (C1DHY7; by sequence model)
- Bacillus anthracis: trpC, Indole-3-glycerol phosphate synthase (Q81TM0; by sequence model)
- Bacillus anthracis (strain A0248): trpC, Indole-3-glycerol phosphate synthase (C3P3T8; by sequence model)
- Bacillus anthracis (strain CDC 684 / NRRL 3495): trpC, Indole-3-glycerol phosphate synthase (C3LAW0; by sequence model)
- Bacillus cereus (strain 03BB102): trpC, Indole-3-glycerol phosphate synthase (C1ELE8; by sequence model)
- Bacillus cereus (strain AH187): trpC, Indole-3-glycerol phosphate synthase (B7I0F0; by sequence model)
- Bacillus cereus (strain AH820): trpC, Indole-3-glycerol phosphate synthase (B7JES8; by sequence model)
- Bacillus cereus (strain ATCC 10987 / NRS 248): trpC, Indole-3-glycerol phosphate synthase (Q73BQ9; by sequence model)
- Bacillus cereus (strain ATCC 14579 / DSM 31 / CCUG 7414 / JCM 2152 / NBRC 15305 / NCIMB 9373 / NCTC 2599 / NRRL B-3711): trpC, Indole-3-glycerol phosphate synthase (Q81GG7; by sequence model)
- Bacillus cereus (strain B4264): trpC, Indole-3-glycerol phosphate synthase (B7HGZ9; by sequence model)
- Bacillus cereus (strain G9842): trpC, Indole-3-glycerol phosphate synthase (B7IM74; by sequence model)
- Bacillus cereus (strain Q1): trpC, Indole-3-glycerol phosphate synthase (B9IU36; by sequence model)
- Bacillus cereus (strain ZK / E33L): trpC, Indole-3-glycerol phosphate synthase (Q63EC9; by sequence model)
- Bacillus licheniformis (strain ATCC 14580 / DSM 13 / JCM 2505 / CCUG 7422 / NBRC 12200 / NCIMB 9375 / NCTC 10341 / NRRL NRS-1264 / Gibson 46): trpC, Indole-3-glycerol phosphate synthase (Q65I33; by sequence model)
- Bacillus mycoides (strain KBAB4) (Bacillus weihenstephanensis): trpC, Indole-3-glycerol phosphate synthase (A9VJW0; by sequence model)
- Bacillus pumilus (Bacillus mesentericus): trpC, Indole-3-glycerol phosphate synthase (P18268)
- Bacillus pumilus (strain SAFR-032): trpC, Indole-3-glycerol phosphate synthase (A8FEK0; by sequence model)
- Bacillus subtilis (strain 168): trpC, Indole-3-glycerol phosphate synthase (P03964)
- Bacillus thuringiensis (strain Al Hakam): trpC, Indole-3-glycerol phosphate synthase (A0RB62; by sequence model)
- Bacillus thuringiensis subsp. konkukian (strain 97-27): trpC, Indole-3-glycerol phosphate synthase (Q6HLU6; by sequence model)
- Bacillus velezensis (strain DSM 23117 / BGSC 10A6 / LMG 26770 / FZB42) (Bacillus amyloliquefaciens subsp. plantarum): trpC, Indole-3-glycerol phosphate synthase (A7Z618; by sequence model)
- Bacteroides thetaiotaomicron (strain ATCC 29148 / DSM 2079 / JCM 5827 / CCUG 10774 / NCTC 10582 / VPI-5482 / E50): trpC, Indole-3-glycerol phosphate synthase (Q8AAD6; by sequence model)
- Beijerinckia indica subsp. indica (strain ATCC 9039 / DSM 1715 / NCIMB 8712): trpC, Indole-3-glycerol phosphate synthase (B2IKL7; by sequence model)
- Beutenbergia cavernae (strain ATCC BAA-8 / DSM 12333 / CCUG 43141 / JCM 11478 / NBRC 16432 / NCIMB 13614 / HKI 0122): trpC, Indole-3-glycerol phosphate synthase (C5BV85; by sequence model)
- Bordetella avium (strain 197N): trpC, Indole-3-glycerol phosphate synthase (Q2KU99; by sequence model)
- Bordetella bronchiseptica (strain ATCC BAA-588 / NCTC 13252 / RB50) (Alcaligenes bronchisepticus): trpC, Indole-3-glycerol phosphate synthase (Q7WEK6; by sequence model)
- Bordetella parapertussis (strain 12822 / ATCC BAA-587 / NCTC 13253): trpC, Indole-3-glycerol phosphate synthase (Q7W387; by sequence model)
- Bordetella pertussis (strain Tohama I / ATCC BAA-589 / NCTC 13251): trpC, Indole-3-glycerol phosphate synthase (Q7VU67; by sequence model)
- Bordetella petrii (strain ATCC BAA-461 / DSM 12804 / CCUG 43448 / CIP 107267 / Se-1111R): trpC, Indole-3-glycerol phosphate synthase (A9HY11; by sequence model)
- Bradyrhizobium diazoefficiens (strain JCM 10833 / BCRC 13528 / IAM 13628 / NBRC 14792 / USDA 110): trpC, Indole-3-glycerol phosphate synthase (P94327)
- Bradyrhizobium sp. (strain BTAi1 / ATCC BAA-1182): trpC, Indole-3-glycerol phosphate synthase (A5EK25; by sequence model)
- Bradyrhizobium sp. (strain ORS 278): trpC, Indole-3-glycerol phosphate synthase (A4YVD6; by sequence model)
- Brucella abortus (strain 2308): trpC, Indole-3-glycerol phosphate synthase (Q2YRR4; by sequence model)
- Brucella abortus (strain S19): trpC, Indole-3-glycerol phosphate synthase (B2S5Z1; by sequence model)
- Brucella abortus biovar 1 (strain 9-941): trpC, Indole-3-glycerol phosphate synthase (Q57CZ8; by sequence model)
- Brucella anthropi (strain ATCC 49188 / DSM 6882 / CCUG 24695 / JCM 21032 / LMG 3331 / NBRC 15819 / NCTC 12168 / Alc 37) (Ochrobactrum anthropi): trpC, Indole-3-glycerol phosphate synthase (A6X0L0; by sequence model)
- Brucella canis (strain ATCC 23365 / NCTC 10854 / RM-666): trpC, Indole-3-glycerol phosphate synthase (A9M5F4; by sequence model)
- Brucella melitensis biotype 1 (strain ATCC 23456 / CCUG 17765 / NCTC 10094 / 16M): trpC, Indole-3-glycerol phosphate synthase (P66988; by sequence model)
- Brucella melitensis biotype 2 (strain ATCC 23457): trpC, Indole-3-glycerol phosphate synthase (C0RJB1; by sequence model)
- Brucella ovis (strain ATCC 25840 / 63/290 / NCTC 10512): trpC, Indole-3-glycerol phosphate synthase (A5VQR5; by sequence model)
- Brucella suis (strain ATCC 23445 / NCTC 10510): trpC, Indole-3-glycerol phosphate synthase (B0CGT9; by sequence model)
- Brucella suis biovar 1 (strain 1330): trpC, Indole-3-glycerol phosphate synthase (P66989; by sequence model)
- Buchnera aphidicola subsp. Acyrthosiphon pisum (strain APS) (Acyrthosiphon pisum symbiotic bacterium): trpC, Tryptophan biosynthesis protein TrpCF (P57366)
- Buchnera aphidicola subsp. Baizongia pistaciae (strain Bp): trpC, Tryptophan biosynthesis protein TrpCF (P59459)
- Buchnera aphidicola subsp. Diuraphis noxia: trpC, Tryptophan biosynthesis protein TrpCF (O68427)
- Buchnera aphidicola subsp. Schizaphis graminum (strain Sg): trpC, Tryptophan biosynthesis protein TrpCF (P42393)
- Buchnera aphidicola subsp. Schlechtendalia chinensis: trpC, Tryptophan biosynthesis protein TrpCF (Q44603)
- Burkholderia ambifaria (strain ATCC BAA-244 / DSM 16087 / CCUG 44356 / LMG 19182 / AMMD) (Burkholderia cepacia (strain AMMD)): trpC, Indole-3-glycerol phosphate synthase (Q0BIM8; by sequence model)
- Burkholderia ambifaria (strain MC40-6): trpC, Indole-3-glycerol phosphate synthase (B1YSF5; by sequence model)
- Burkholderia cenocepacia (strain HI2424): trpC, Indole-3-glycerol phosphate synthase (A0K458; by sequence model)
- Burkholderia lata (strain ATCC 17760 / DSM 23089 / LMG 22485 / NCIMB 9086 / R18194 / 383): trpC, Indole-3-glycerol phosphate synthase (Q39JZ7; by sequence model)
- Burkholderia mallei (strain ATCC 23344): trpC, Indole-3-glycerol phosphate synthase (Q62DD0; by sequence model)
- Burkholderia mallei (strain NCTC 10229): trpC, Indole-3-glycerol phosphate synthase (A2RYI3; by sequence model)
- Burkholderia mallei (strain NCTC 10247): trpC, Indole-3-glycerol phosphate synthase (A3MFQ4; by sequence model)
- Burkholderia mallei (strain SAVP1): trpC, Indole-3-glycerol phosphate synthase (A1UWA0; by sequence model)
- Burkholderia multivorans (strain ATCC 17616 / 249): trpC, Indole-3-glycerol phosphate synthase (A9AJ43; by sequence model)
- Burkholderia orbicola (strain AU 1054): trpC, Indole-3-glycerol phosphate synthase (Q1BSD2; by sequence model)
- Burkholderia orbicola (strain MC0-3): trpC, Indole-3-glycerol phosphate synthase (B1JUU5; by sequence model)
- Burkholderia pseudomallei (strain 1106a): trpC, Indole-3-glycerol phosphate synthase (A3NZP6; by sequence model)
- Burkholderia pseudomallei (strain 1710b): trpC, Indole-3-glycerol phosphate synthase (Q3JNB0; by sequence model)
- Burkholderia pseudomallei (strain 668): trpC, Indole-3-glycerol phosphate synthase (A3NDZ3; by sequence model)
- Burkholderia pseudomallei (strain K96243): trpC, Indole-3-glycerol phosphate synthase (Q63QH0; by sequence model)
- Burkholderia thailandensis (strain ATCC 700388 / DSM 13276 / CCUG 48851 / CIP 106301 / E264): trpC, Indole-3-glycerol phosphate synthase (Q2SUI0; by sequence model)
- Burkholderia vietnamiensis (strain G4 / LMG 22486) (Burkholderia cepacia (strain R1808)): trpC, Indole-3-glycerol phosphate synthase (A4JB67; by sequence model)
- Caldanaerobacter subterraneus subsp. tengcongensis (strain DSM 15242 / JCM 11007 / NBRC 100824 / MB4) (Thermoanaerobacter tengcongensis): trpC, Indole-3-glycerol phosphate synthase (Q8R9M7; by sequence model)
- Campylobacter concisus (strain 13826): trpC, Indole-3-glycerol phosphate synthase (A8Z6K1; by sequence model)
- Campylobacter curvus (strain 525.92): trpC, Indole-3-glycerol phosphate synthase (A7GYQ7; by sequence model)
- Campylobacter fetus subsp. fetus (strain 82-40): trpC, Indole-3-glycerol phosphate synthase (A0RNN3; by sequence model)
- Campylobacter hominis (strain ATCC BAA-381 / DSM 21671 / CCUG 45161 / LMG 19568 / NCTC 13146 / CH001A): trpC, Indole-3-glycerol phosphate synthase (A7I2Y2; by sequence model)
- Campylobacter jejuni (strain RM1221): trpC, Indole-3-glycerol phosphate synthase (Q5HVR3; by sequence model)
- Campylobacter jejuni subsp. doylei (strain ATCC BAA-1458 / RM4099 / 269.97): trpC, Indole-3-glycerol phosphate synthase (A7H4P0; by sequence model)
- Campylobacter jejuni subsp. jejuni serotype O:2 (strain ATCC 700819 / NCTC 11168): trpC, Indole-3-glycerol phosphate synthase (Q9PI11; by sequence model)
- Campylobacter jejuni subsp. jejuni serotype O:23/36 (strain 81-176): trpC, Indole-3-glycerol phosphate synthase (A1VYK3; by sequence model)
- Campylobacter jejuni subsp. jejuni serotype O:6 (strain 81116 / NCTC 11828): trpC, Indole-3-glycerol phosphate synthase (A8FKS2; by sequence model)
- Carboxydothermus hydrogenoformans (strain ATCC BAA-161 / DSM 6008 / Z-2901): trpC, Indole-3-glycerol phosphate synthase (Q3ABS1; by sequence model)
- Caulobacter sp. (strain K31): trpC, Indole-3-glycerol phosphate synthase (B0SYZ4; by sequence model)
- Caulobacter vibrioides (strain ATCC 19089 / CIP 103742 / CB 15) (Caulobacter crescentus): trpC, Indole-3-glycerol phosphate synthase (Q9A727; by sequence model)
- Caulobacter vibrioides (strain NA1000 / CB15N) (Caulobacter crescentus): trpC, Indole-3-glycerol phosphate synthase (B8GWP9; by sequence model)
- Cereibacter sphaeroides (strain ATCC 17023 / DSM 158 / JCM 6121 / CCUG 31486 / LMG 2827 / NBRC 12203 / NCIMB 8253 / ATH 2.4.1.) (Rhodobacter sphaeroides): trpC, Indole-3-glycerol phosphate synthase (Q9ZFA7)
- Cereibacter sphaeroides (strain ATCC 17025 / ATH 2.4.3) (Rhodobacter sphaeroides): trpC, Indole-3-glycerol phosphate synthase (A4WX67; by sequence model)
- Cereibacter sphaeroides (strain ATCC 17029 / ATH 2.4.9) (Rhodobacter sphaeroides): trpC, Indole-3-glycerol phosphate synthase (A3PHK7; by sequence model)
- Cereibacter sphaeroides (strain KD131 / KCTC 12085) (Rhodobacter sphaeroides): trpC, Indole-3-glycerol phosphate synthase (B9KMV0; by sequence model)
- Chelativorans sp. (strain BNC1): trpC, Indole-3-glycerol phosphate synthase (Q11HU1; by sequence model)
- Chlorobaculum parvum (strain DSM 263 / NCIMB 8327) (Chlorobium vibrioforme subsp. thiosulfatophilum): trpC, Indole-3-glycerol phosphate synthase (B3QLY7; by sequence model)
- Chlorobaculum tepidum (strain ATCC 49652 / DSM 12025 / NBRC 103806 / TLS) (Chlorobium tepidum): trpC, Indole-3-glycerol phosphate synthase (Q8KBW1; by sequence model)
- Chlorobium chlorochromatii (strain CaD3): trpC, Indole-3-glycerol phosphate synthase (Q3AU73; by sequence model)
- Chlorobium limicola (strain DSM 245 / NBRC 103803 / 6330): trpC, Indole-3-glycerol phosphate synthase (B3EG28; by sequence model)
- Chlorobium luteolum (strain DSM 273 / BCRC 81028 / 2530) (Pelodictyon luteolum): trpC, Indole-3-glycerol phosphate synthase (Q3B2C7; by sequence model)
- Chlorobium phaeobacteroides (strain DSM 266 / SMG 266 / 2430): trpC, Indole-3-glycerol phosphate synthase (A1BDW1; by sequence model)
- Chlorobium phaeovibrioides (strain DSM 265 / 1930) (Prosthecochloris vibrioformis (strain DSM 265)): trpC, Indole-3-glycerol phosphate synthase (A4SG41; by sequence model)
- Chloroherpeton thalassium (strain ATCC 35110 / GB-78): trpC, Indole-3-glycerol phosphate synthase (B3QZD6; by sequence model)
- Chromobacterium violaceum (strain ATCC 12472 / DSM 30191 / JCM 1249 / CCUG 213 / NBRC 12614 / NCIMB 9131 / NCTC 9757 / MK): trpC, Indole-3-glycerol phosphate synthase (Q7NUI6; by sequence model)
- Clostridium acetobutylicum (strain ATCC 824 / DSM 792 / JCM 1419 / IAM 19013 / LMG 5710 / NBRC 13948 / NRRL B-527 / VKM B-1787 / 2291 / W): trpC, Indole-3-glycerol phosphate synthase (Q97EF3; by sequence model)
- Clostridium kluyveri (strain ATCC 8527 / DSM 555 / NBRC 12016 / NCIMB 10680 / K1): trpC, Indole-3-glycerol phosphate synthase (A5N7N8; by sequence model)
- Clostridium kluyveri (strain NBRC 12016): trpC, Indole-3-glycerol phosphate synthase (B9E149; by sequence model)
- Cochliobolus heterostrophus (Southern corn leaf blight fungus) (Bipolaris maydis): TRP1, Multifunctional tryptophan biosynthesis protein (Q92411)
- Corynebacterium glutamicum (strain ATCC 13032 / DSM 20300 / JCM 1318 / BCRC 11384 / CCUG 27702 / LMG 3730 / NBRC 12168 / NCIMB 10025 / NRRL B-2784 / 534): trpC, Tryptophan biosynthesis protein TrpCF (P06560)
- Crocosphaera subtropica (strain ATCC 51142 / BH68) (Cyanothece sp. (strain ATCC 51142)): trpC, Indole-3-glycerol phosphate synthase (B1WQE4; by sequence model)
- Cryptococcus deneoformans (strain B-3501A) (Cryptococcus neoformans var. neoformans serotype D): TRP1, Multifunctional tryptophan biosynthesis protein (P0CN87)
- Cryptococcus deneoformans (strain JEC21 / ATCC MYA-565) (Cryptococcus neoformans var. neoformans serotype D): TRP1, Multifunctional tryptophan biosynthesis protein (P0CN86)
- Cryptococcus neoformans (strain H99 / ATCC 208821 / CBS 10515 / FGSC 9487) (Cryptococcus neoformans var. grubii serotype A): TRP1, Multifunctional tryptophan biosynthesis protein (P27710)
- Cupriavidus necator (strain ATCC 17699 / DSM 428 / KCTC 22496 / NCIMB 10442 / H16 / Stanier 337) (Ralstonia eutropha): trpC, Indole-3-glycerol phosphate synthase (Q0K6I0; by sequence model)
- Cupriavidus pinatubonensis (strain JMP 134 / LMG 1197) (Cupriavidus necator (strain JMP 134)): trpC, Indole-3-glycerol phosphate synthase (Q46WU7; by sequence model)
- Cupriavidus taiwanensis (strain DSM 17343 / BCRC 17206 / CCUG 44338 / CIP 107171 / LMG 19424 / R1) (Ralstonia taiwanensis (strain LMG 19424)): trpC, Indole-3-glycerol phosphate synthase (B3R703; by sequence model)
- Cyanothece sp. (strain PCC 7425 / ATCC 29141): trpC, Indole-3-glycerol phosphate synthase (B8HP79; by sequence model)
- Dechloromonas aromatica (strain RCB): trpC, Indole-3-glycerol phosphate synthase (Q47AC7; by sequence model)
- Dehalococcoides mccartyi (strain ATCC BAA-2100 / JCM 16839 / KCTC 5957 / BAV1): trpC, Indole-3-glycerol phosphate synthase (A5FPM3; by sequence model)
- Dehalococcoides mccartyi (strain ATCC BAA-2266 / KCTC 15142 / 195) (Dehalococcoides ethenogenes (strain 195)): trpC, Indole-3-glycerol phosphate synthase (Q3Z6G5; by sequence model)
- Dehalococcoides mccartyi (strain CBDB1): trpC, Indole-3-glycerol phosphate synthase (Q3ZZ14; by sequence model)
- Deinococcus radiodurans (strain ATCC 13939 / DSM 20539 / JCM 16871 / CCUG 27074 / LMG 4051 / NBRC 15346 / NCIMB 9279 / VKM B-1422 / R1): trpC, Indole-3-glycerol phosphate synthase (Q9RUG0; by sequence model)
- Delftia acidovorans (strain DSM 14801 / SPH-1): trpC, Indole-3-glycerol phosphate synthase (A9BS06; by sequence model)
- Desulforamulus reducens (strain ATCC BAA-1160 / DSM 100696 / MI-1) (Desulfotomaculum reducens): trpC, Indole-3-glycerol phosphate synthase (A4J147; by sequence model)
- Desulfosudis oleivorans (strain DSM 6200 / JCM 39069 / Hxd3) (Desulfococcus oleovorans): trpC, Indole-3-glycerol phosphate synthase (A8ZZX0; by sequence model)
- Desulfotalea psychrophila (strain LSv54 / DSM 12343): trpC, Indole-3-glycerol phosphate synthase (Q6AMS4; by sequence model)
- Dichelobacter nodosus (strain VCS1703A): trpC, Indole-3-glycerol phosphate synthase (A5EVG3; by sequence model)
- Ectopseudomonas mendocina (strain ymp) (Pseudomonas mendocina): trpC, Indole-3-glycerol phosphate synthase (A4XZC5; by sequence model)
- Endomicrobium trichonymphae: trpC, Indole-3-glycerol phosphate synthase (B1GZC0; by sequence model)
- Escherichia coli (strain K12): trpC, Tryptophan biosynthesis protein TrpCF (P00909)
- Escherichia coli O157:H7: trpC, Tryptophan biosynthesis protein TrpCF (Q8X7B7)
- Exiguobacterium artemiae (strain DSM 17290 / CCUG 55495 / CIP 109462 / JCM 13490 / 255-15) (Exiguobacterium sibiricum): trpC, Indole-3-glycerol phosphate synthase (B1YLS2; by sequence model)
- Exiguobacterium sp. (strain ATCC BAA-1283 / AT1b): trpC, Indole-3-glycerol phosphate synthase (C4KZ66; by sequence model)
- Frankia alni (strain DSM 45986 / CECT 9034 / ACN14a): trpC, Indole-3-glycerol phosphate synthase (Q0RFX9; by sequence model)
- Geobacillus kaustophilus (strain HTA426): trpC, Indole-3-glycerol phosphate synthase (Q5KXU9; by sequence model)
- Geobacillus sp. (strain WCH70): trpC, Indole-3-glycerol phosphate synthase (C5D3D6; by sequence model)
- Geobacillus thermodenitrificans (strain NG80-2): trpC, Indole-3-glycerol phosphate synthase (A4IQ84; by sequence model)
- Gillisella ampelina (strain ATCC BAA-846 / DSM 112012 / S4) (Agrobacterium vitis): trpC, Indole-3-glycerol phosphate synthase (B9JX64; by sequence model)
- Gloeobacter violaceus (strain ATCC 29082 / PCC 7421): trpC, Indole-3-glycerol phosphate synthase (Q7NHI0; by sequence model)
- Haemophilus influenzae (strain ATCC 51907 / DSM 11121 / KW20 / Rd): trpC, Tryptophan biosynthesis protein TrpCF (P46451)
- Halalkalibacterium halodurans (strain ATCC BAA-125 / DSM 18197 / FERM 7344 / JCM 9153 / C-125) (Bacillus halodurans): trpC, Indole-3-glycerol phosphate synthase (Q9KCB2; by sequence model)
- Haloarcula marismortui (strain ATCC 43049 / DSM 3752 / JCM 8966 / VKM B-1809) (Halobacterium marismortui): trpC, Indole-3-glycerol phosphate synthase (Q5V138; by sequence model)
- Halobacterium salinarum (strain ATCC 700922 / JCM 11081 / NRC-1) (Halobacterium halobium): trpC, Indole-3-glycerol phosphate synthase (Q9HSC1; by sequence model)
- Haloferax volcanii (strain ATCC 29605 / DSM 3757 / JCM 8879 / NBRC 14742 / NCIMB 2012 / VKM B-1768 / DS2) (Halobacterium volcanii): trpC, Indole-3-glycerol phosphate synthase (P18304)
- Helicobacter pylori (strain ATCC 700392 / 26695) (Campylobacter pylori): trpC, Tryptophan biosynthesis protein TrpCF (O25867)
- Helicobacter pylori (strain J99 / ATCC 700824) (Campylobacter pylori J99): trpC, Tryptophan biosynthesis protein TrpCF (Q9ZJU8)
- Herminiimonas arsenicoxydans: trpC, Indole-3-glycerol phosphate synthase (A4G1P4; by sequence model)
- Hyphomonas neptunium (strain ATCC 15444): trpC, Indole-3-glycerol phosphate synthase (Q0C1A2; by sequence model)
- Janthinobacterium sp. (strain Marseille) (Minibacterium massiliensis): trpC, Indole-3-glycerol phosphate synthase (A6SUH5; by sequence model)
- Kineococcus radiotolerans (strain ATCC BAA-149 / DSM 14245 / SRS30216): trpC, Indole-3-glycerol phosphate synthase (A6WC91; by sequence model)
- Koribacter versatilis (strain Ellin345): trpC, Indole-3-glycerol phosphate synthase (Q1ISJ1; by sequence model)
- Lachnoclostridium phytofermentans (strain ATCC 700394 / DSM 18823 / ISDg) (Clostridium phytofermentans): trpC, Indole-3-glycerol phosphate synthase (A9KL43; by sequence model)
- Lachnospira eligens (strain ATCC 27750 / DSM 3376 / VPI C15-48 / C15-B4) (Eubacterium eligens): trpC, Indole-3-glycerol phosphate synthase (C4Z138; by sequence model)
- Lacticaseibacillus casei (Lactobacillus casei): trpC, Indole-3-glycerol phosphate synthase (P17217)
- Lacticaseibacillus casei (strain BL23) (Lactobacillus casei): trpC, Indole-3-glycerol phosphate synthase (B3W6W8; by sequence model)
- Lacticaseibacillus paracasei (strain ATCC 334 / BCRC 17002 / CCUG 31169 / CIP 107868 / KCTC 3260 / NRRL B-441) (Lactobacillus paracasei): trpC, Indole-3-glycerol phosphate synthase (Q03CY1; by sequence model)
- Lactiplantibacillus plantarum (strain ATCC BAA-793 / NCIMB 8826 / WCFS1) (Lactobacillus plantarum): trpC, Indole-3-glycerol phosphate synthase (Q88WI2; by sequence model)
- Lactococcus lactis subsp. cremoris (strain MG1363): trpC, Indole-3-glycerol phosphate synthase (A2RK21; by sequence model)
- Lactococcus lactis subsp. cremoris (strain SK11): trpC, Indole-3-glycerol phosphate synthase (Q02YB4; by sequence model)
- Lactococcus lactis subsp. lactis (strain IL1403) (Streptococcus lactis): trpC, Indole-3-glycerol phosphate synthase (Q01999)
- Laribacter hongkongensis (strain HLHK9): trpC, Indole-3-glycerol phosphate synthase (C1D7J7; by sequence model)
- Legionella pneumophila (strain Corby): trpC, Indole-3-glycerol phosphate synthase (A5IG82; by sequence model)
- Legionella pneumophila (strain Lens): trpC, Indole-3-glycerol phosphate synthase (Q5WY75; by sequence model)
- Legionella pneumophila (strain Paris): trpC, Indole-3-glycerol phosphate synthase (Q5X6S0; by sequence model)
- Legionella pneumophila subsp. pneumophila (strain Philadelphia 1 / ATCC 33152 / DSM 7513): trpC, Indole-3-glycerol phosphate synthase (Q5ZX99; by sequence model)
- Leifsonia xyli subsp. xyli (strain CTCB07): trpC, Indole-3-glycerol phosphate synthase (Q6AF68; by sequence model)
- Leptospira interrogans serogroup Icterohaemorrhagiae serovar Lai (strain 56601): trpC, Indole-3-glycerol phosphate synthase (Q8F7V2; by sequence model)
- Leptospira interrogans serogroup Icterohaemorrhagiae serovar copenhageni (strain Fiocruz L1-130): trpC, Indole-3-glycerol phosphate synthase (Q72NP6; by sequence model)
- Leptothrix cholodnii (strain ATCC 51168 / LMG 8142 / SP-6) (Leptothrix discophora (strain SP-6)): trpC, Indole-3-glycerol phosphate synthase (B1Y7I2; by sequence model)
- Leuconostoc mesenteroides subsp. mesenteroides (strain ATCC 8293 / DSM 20343 / BCRC 11652 / CCM 1803 / JCM 6124 / NCDO 523 / NBRC 100496 / NCIMB 8023 / NCTC 12954 / NRRL B-1118 / 37Y): trpC, Indole-3-glycerol phosphate synthase (Q03X00; by sequence model)
- Listeria innocua serovar 6a (strain ATCC BAA-680 / CLIP 11262): trpC, Indole-3-glycerol phosphate synthase (Q92B79; by sequence model)
- Listeria monocytogenes serotype 4a (strain HCC23): trpC, Indole-3-glycerol phosphate synthase (B8DHB2; by sequence model)
- Listeria monocytogenes serotype 4b (strain CLIP80459): trpC, Indole-3-glycerol phosphate synthase (C1KVS7; by sequence model)
- Listeria monocytogenes serotype 4b (strain F2365): trpC, Indole-3-glycerol phosphate synthase (Q71Z38; by sequence model)
- Listeria monocytogenes serovar 1/2a (strain ATCC BAA-679 / EGD-e): trpC, Indole-3-glycerol phosphate synthase (Q8Y6Q4; by sequence model)
- Listeria welshimeri serovar 6b (strain ATCC 35897 / DSM 20650 / CCUG 15529 / CIP 8149 / NCTC 11857 / SLCC 5334 / V8): trpC, Indole-3-glycerol phosphate synthase (A0AJ82; by sequence model)
- Magnetococcus marinus (strain ATCC BAA-1437 / JCM 17883 / MC-1): trpC, Indole-3-glycerol phosphate synthase (A0LA39; by sequence model)
- Mesorhizobium japonicum (strain LMG 29417 / CECT 9101 / MAFF 303099) (Mesorhizobium loti (strain MAFF 303099)): trpC, Indole-3-glycerol phosphate synthase (Q98ME3; by sequence model)
- Metallosphaera sedula (strain ATCC 51363 / DSM 5348 / JCM 9185 / NBRC 15509 / TH2): trpC, Indole-3-glycerol phosphate synthase (A4YHD8; by sequence model)
- Methanocaldococcus jannaschii (strain ATCC 43067 / DSM 2661 / JAL-1 / JCM 10045 / NBRC 100440) (Methanococcus jannaschii): trpC, Indole-3-glycerol phosphate synthase (Q58328)
- Methanopyrus kandleri (strain AV19 / DSM 6324 / JCM 9639 / NBRC 100938): trpC, Indole-3-glycerol phosphate synthase (Q8TVJ8; by sequence model)
